EC 2.1.1.332: bacteriochlorophyllide d C-8(2)-methyltransferase

Reaction catalysed:
- 8,12-diethyl-3-vinylbacteriochlorophyllide d + S-adenosyl-L-methionine = 12-ethyl-8-propyl-3-vinylbacteriochlorophyllide d + S-adenosyl-L-homocysteine + H(+)
- 12-ethyl-8-propyl-3-vinylbacteriochlorophyllide d + S-adenosyl-L-methionine = 12-ethyl-8-isobutyl-3-vinylbacteriochlorophyllide d + S-adenosyl-L-homocysteine + H(+)
Comments:
- This enzyme, found in green sulfur bacteria (Chlorobiaceae) and green flimentous bacteria (Chloroflexaceae), is a radical S-adenosyl-L-methionine (AdoMet) enzyme.
- It adds one or two methyl groups at the C-8(2) position of bacteriochlorophylls of the c, d and e types.
- These methylations play a role in fine-tuning the structural arrangement of the bacteriochlorophyll aggregates in chlorosomes and therefore directly influence chlorosomal absorption properties.
Class: Transferases (EC 2.-.-.-) > Transferring one-carbon groups (EC 2.1.-.-) > Methyltransferases (EC 2.1.1.-)
Rhea reactions: 8,12-diethyl-3-vinylbacteriochlorophyllide d + S-adenosyl-L-methionine = 12-ethyl-8-propyl-3-vinylbacteriochlorophyllide d + S-adenosyl-L-homocysteine + H(+) (RHEA:49172); 12-ethyl-8-propyl-3-vinylbacteriochlorophyllide d + S-adenosyl-L-methionine = 12-ethyl-8-isobutyl-3-vinylbacteriochlorophyllide d + S-adenosyl-L-homocysteine + H(+) (RHEA:49176)
Cofactors recorded on its proteins: [4Fe-4S] cluster (1)
Pathways recorded on its proteins:
- Porphyrin-containing compound metabolism; bacteriochlorophyll biosynthesis (light-independent) (1)

Swiss-Prot proteins (1 in 1 organisms):
- Chlorobaculum tepidum (strain ATCC 49652 / DSM 12025 / NBRC 103806 / TLS) (Chlorobium tepidum): bchQ (Q8KBK9)
